Ortholog: tRNA Leu
KEGG ortholog K14228
Symbol: tRNA-Leu

[Pathways]
- Aminoacyl-tRNA biosynthesis (map00970)

[Diseases]
- MELAS syndrome (H01347)
- Myoclonic Epilepsy and Ragged-Red Fiber Disease (H01356)

[Functional classification]
- KEGG Orthology (KO) > Brite Hierarchies > RNA family > Non-coding RNAs
- Non-coding RNAs > Transfer RNA

[Genes in model organisms]
- Homo sapiens (human): TRL-CAA6-1, TRL-AAG1-3, TRL-CAG1-2, TRL-CAG1-6, TRL-TAG3-1, TRL-CAA3-1, TRL-TAA4-1, TRL-CAG2-2, TRL-AAG4-1, TRL-CAG2-1, TRL-CAG1-5, TRL-TAG2-1, TRL-TAA2-1, TRL-AAG3-1, TRL-CAA4-1, TRL-AAG2-2, TRL-CAA1-2, TRL-TAA3-1, TRL-AAG1-2, TRL-CAG1-7, TRL-AAG2-4, TRL-CAA2-1, TRL-TAA1-1, TRL-CAG1-3, TRL-AAG2-1, TRL-AAG1-1, TRL-CAG1-4, TRL-CAG1-1, TRL-CAA1-1, MT-TL1, MT-TL2, TRL-AAG2-3, TRL-TAG1-1
- Mus musculus (house mouse): mt-Tl1, mt-Tl2
- Drosophila melanogaster (fruit fly): trnL1, trnL2
- Caenorhabditis elegans (nematode): CELE_B0285.16, C04A2.11, C04E7.7, C05C9.7, C14B9.13, C16D9.12, C17D12.15, C27A12.12, C38C6.9, C40H5.13, C43G2.30, C48C5.7, C53C7.6, F02D10.14, F08F1.14, F08F1.19, F10C1.18, F22B7.16, F49C5.15, T05A8.10, T05A8.9, T19C4.19, T22C8.9, Y37B11A.5, ZK678.11
- Saccharomyces cerevisiae (budding yeast): SUP56, YNCB0001W, YNCB0012W, SUP53, YNCD0008W, YNCD0031C, YNCG0008W, SUP54, YNCG0028W, YNCG0040C, SUP51, YNCJ0029W, YNCK0004W, YNCK0016W, YNCL0032C, YNCL0034W, YNCL0037W, YNCL0049C, YNCM0027W, YNCN0007W, YNCN0020C, tL(UAA)Q
- Arabidopsis thaliana (thale cress): AT1G11550, AT1G18820, AT1G20040, AT1G50070, AT1G50100, AT1G61910, AT1G64120, AT1G74570, AT1G74610, AT2G21670, AT2G26090, AT2G36150, AT2G36510, AT2G36520, AT3G10015, AT3G13223, AT3G52565, AT3G52955, AT3G61105, AT4G08345, AT4G11213, AT4G11216, AT4G13265, AT4G16475, AT4G18255, AT4G23635, AT4G25635, AT5G03705, AT5G03745, AT5G06125, AT5G07625, AT5G09345, AT5G09975, AT5G25585, AT5G40945, AT5G41605, AT5G46325, AT5G52495, AT5G60285, AT5G64855, trnL
- Escherichia coli K-12 MG1655: leuW, leuZ, leuU, leuT, leuX, leuV, leuP, leuQ
- Bacillus subtilis subsp. subtilis 168: trnJ-Leu1, trnJ-Leu2, trnD-Leu1, trnD-Leu2, trnS-Leu1, trnS-Leu2, trnB-Leu1, trnB-Leu2
- Rattus norvegicus (rat): Trnl1, Trnl2
- Danio rerio (zebrafish): mt-tl1, mt-tl2
- Schizosaccharomyces pombe (fission yeast): SPOM_SPCTRNALEU.11, SPOM_SPCTRNALEU.12, SPOM_SPCTRNALEU.13, SPOM_SPBTRNALEU.07, SPOM_SPBTRNALEU.06, SPOM_SPBTRNALEU.05, SPOM_SPBTRNALEU.08, SPOM_SPBTRNALEU.09, SPOM_SPBTRNALEU.10, SPOM_SPATRNALEU.03, SPOM_SPATRNALEU.02, SPOM_SPATRNALEU.04, SPOM_SPATRNALEU.01, ScpofMt23, ScpofMt25
- Oryza sativa japonica (Japanese rice): OrsajCt139, OrsajCt147, OrsajCt153, OrsajCt159
- Mycobacterium tuberculosis H37Rv: leuT, leuX, leuW, leuV, leuU
- Pseudomonas aeruginosa PAO1: PA1796.3, PA2570.1, PA3824.1, PA4746.2, PA4937.1, PA4937.2
- Synechocystis sp. PCC 6803: trnL-CAA, trnL-CAG, trnL-GAG, trnL-UAA, trnL-UAG
